POLR2H: innate immunity interactions
Curated in InnateDB. Organism: Homo sapiens.

RNF2 (RING1B) physically associates with POLR2H (physical association). anti bait coimmunoprecipitation, epithelial cell, prostate gland, PMID 24457600